One subsystem of iETEC_1333, a genome-scale metabolic model of Escherichia coli ETEC H10407: 271 reactions and 7 genes (part 1 of 2).

- (R)-Propane-1,2-diol [extracellular space] <=> (R)-Propane-1,2-diol [periplasm]. (R)-Propane-1,2-diol transport via diffusion (extracellular to periplasm), encoded by ETEC_0264 or ETEC_0997 or ETEC_1451 or ETEC_2349.
- (S)-Propane-1,2-diol [extracellular space] <=> (S)-Propane-1,2-diol [periplasm]. (S)-Propane-1,2-diol transport via diffusion (extracellular to periplasm), encoded by ETEC_0264 or ETEC_0997 or ETEC_1451 or ETEC_2349.
- 2',3'-Cyclic AMP [extracellular space] <=> 2',3'-Cyclic AMP [periplasm]. 23cAMP transport via diffusion (extracellular to periplasm), encoded by ETEC_0264 or ETEC_0997 or ETEC_1451 or ETEC_2349.
- 2',3'-Cyclic CMP [extracellular space] <=> 2',3'-Cyclic CMP [periplasm]. 23cCMP transport via diffusion (extracellular to periplasm), encoded by ETEC_0264 or ETEC_0997 or ETEC_1451 or ETEC_2349.
- 2',3'-Cyclic GMP [extracellular space] <=> 2',3'-Cyclic GMP [periplasm]. 23cGMP transport via diffusion (extracellular to periplasm), encoded by ETEC_0264 or ETEC_0997 or ETEC_1451 or ETEC_2349.
- 2',3'-Cyclic UMP [extracellular space] <=> 2',3'-Cyclic UMP [periplasm]. 23cUMP transport via diffusion (extracellular to periplasm), encoded by ETEC_0264 or ETEC_0997 or ETEC_1451 or ETEC_2349.
- 2,3-diaminopropionate [extracellular space] <=> 2,3-diaminopropionate [periplasm]. 2,3-diaminopropionate transport via diffusion, encoded by ETEC_0264 or ETEC_0997 or ETEC_1451 or ETEC_2349.
- Meso-2,6-Diaminoheptanedioate [extracellular space] <=> Meso-2,6-Diaminoheptanedioate [periplasm]. Meso-2,6-Diaminoheptanedioate transport via diffusion (extracellular to periplasm), encoded by ETEC_0264 or ETEC_0997 or ETEC_1451 or ETEC_2349.
- 3,4-Dihydroxyphenylacetaldehyde [extracellular space] <=> 3,4-Dihydroxyphenylacetaldehyde [periplasm]. Dihydroxyphenylacetaldehyde transport via diffusion (extracellular to periplasm), encoded by ETEC_0264 or ETEC_0997 or ETEC_1451 or ETEC_2349.
- 3 UMP [extracellular space] <=> 3 UMP [periplasm]. 3UMP transport via diffusion (extracellular to periplasm), encoded by ETEC_0264 or ETEC_0997 or ETEC_1451 or ETEC_2349.
- 3 AMP [extracellular space] <=> 3 AMP [periplasm]. 3AMP transport via diffusion (extracellular to periplasm), encoded by ETEC_0264 or ETEC_0997 or ETEC_1451 or ETEC_2349.
- 3 CMP [extracellular space] <=> 3 CMP [periplasm]. 3CMP transport via diffusion (extracellular to periplasm), encoded by ETEC_0264 or ETEC_0997 or ETEC_1451 or ETEC_2349.
- Guanosine 3 phosphate [extracellular space] <=> Guanosine 3 phosphate [periplasm]. 3GMP transport via diffusion (extracellular to periplasm), encoded by ETEC_0997 or ETEC_1451 or ETEC_2349 or ETEC_0264.
- 4-Hydroxyphenylacetaldehyde [extracellular space] <=> 4-Hydroxyphenylacetaldehyde [periplasm]. 4-hydroxyphenylacetaldehyde transport via diffusion (extracellular to periplasm), encoded by ETEC_0264 or ETEC_0997 or ETEC_1451 or ETEC_2349.
- L-alanine-D-glutamate-meso-2,6-diaminoheptanedioate-D-alanine [extracellular space] <=> L-alanine-D-glutamate-meso-2,6-diaminoheptanedioate-D-alanine [periplasm]. LalaDgluMdapDala (pentapeptide) transport via diffusion (extracellular to periplasm), encoded by ETEC_0264 or ETEC_0997 or ETEC_1451 or ETEC_2349.
- 5-Dehydro-D-gluconate [extracellular space] <=> 5-Dehydro-D-gluconate [periplasm]. 5-Dehydro-D-gluconate transport via diffusion (extracellular to periplasm), encoded by ETEC_0264 or ETEC_0997 or ETEC_2349 or ETEC_1451.
- 5-Methylthio-D-ribose [extracellular space] <=> 5-Methylthio-D-ribose [periplasm]. 5-Methylthio-D-ribose transport via proton diffusion (extracellular to periplasm), encoded by ETEC_1451 or ETEC_0997 or ETEC_2349 or ETEC_0264.
- 3-Hydroxypropanoate [extracellular space] <=> 3-Hydroxypropanoate [periplasm]. 3-hydroxypropionate transport via diffusion (extracellular to periplasm), encoded by ETEC_1451 or ETEC_0997 or ETEC_2349 or ETEC_0264.
- 4-Aminobutanoate [extracellular space] <=> 4-Aminobutanoate [periplasm]. 4-aminobutyrate transport via diffusion (extracellular to periplasm), encoded by ETEC_0264 or ETEC_0997 or ETEC_1451 or ETEC_2349.
- Acetoacetate [extracellular space] <=> Acetoacetate [periplasm]. Acetoacetate transport via diffusion (extracellular to periplasm), encoded by ETEC_0264 or ETEC_0997 or ETEC_1451 or ETEC_2349.
- Acetaldehyde [extracellular space] <=> Acetaldehyde [periplasm]. Acetaldehyde transport via diffusion (extracellular to periplasm), encoded by ETEC_0264 or ETEC_0997 or ETEC_1451 or ETEC_2349.
- L-alanine-D-glutamate-meso-2,6-diaminoheptanedioate [extracellular space] <=> L-alanine-D-glutamate-meso-2,6-diaminoheptanedioate [periplasm]. LalaDgluMdap (tripeptide) transport via diffusion (extracellular to periplasm), encoded by ETEC_0264 or ETEC_0997 or ETEC_1451 or ETEC_2349.
- N-Acetyl-D-galactosamine 1-phosphate [extracellular space] <=> N-Acetyl-D-galactosamine 1-phosphate [periplasm]. N-acetyl-D-galactosamine 1-phosphate transport via diffusion (extracellular to periplasm), encoded by ETEC_0264 or ETEC_0997 or ETEC_1451 or ETEC_2349.
- N-Acetyl-D-galactosamine [extracellular space] <=> N-Acetyl-D-galactosamine [periplasm]. N-acetyl-D-galactosamine transport via diffusion (extracellular to periplasm), encoded by ETEC_0264 or ETEC_0997 or ETEC_1451 or ETEC_2349.
- N-Acetyl-D-glucosamine 1-phosphate [extracellular space] <=> N-Acetyl-D-glucosamine 1-phosphate [periplasm]. N-acetyl-D-glucosamine 1-phosphate transport via diffusion (extracellular to periplasm), encoded by ETEC_0264 or ETEC_0997 or ETEC_1451 or ETEC_2349.
- N-Acetyl-D-glucosamine [extracellular space] <=> N-Acetyl-D-glucosamine [periplasm]. N-Acetyl-D-glucosamine transport via diffusion (extracellular to periplasm), encoded by ETEC_0264 or ETEC_0997 or ETEC_1451 or ETEC_2349.
- N-Acetyl-D-mannosamine [extracellular space] <=> N-Acetyl-D-mannosamine [periplasm]. N-acetyl-D-mannosamine transport via diffusion (extracellular to periplasm), encoded by ETEC_0264 or ETEC_0997 or ETEC_1451 or ETEC_2349.
- N-Acetylmuramate [extracellular space] => N-Acetylmuramate [periplasm]. N-acetylmuramate transport via diffusion (extracellular to periplasm), encoded by ETEC_0264 or ETEC_0997 or ETEC_1451 or ETEC_2349.
- O-Acetyl-L-serine [extracellular space] <=> O-Acetyl-L-serine [periplasm]. O-Acetyl-L-serine transport via diffusion (extracellular to periplasm), encoded by ETEC_1451 or ETEC_2349 or ETEC_0264 or ETEC_0997.
- Agmatine [extracellular space] <=> Agmatine [periplasm]. Agmatine transport via diffusion (extracellular to periplasm), encoded by ETEC_0264 or ETEC_0997 or ETEC_1451 or ETEC_2349.
- Acetate [extracellular space] <=> Acetate [periplasm]. Acetate transport via diffusion (extracellular to periplasm), encoded by ETEC_0264 or ETEC_0997 or ETEC_1451 or ETEC_2349.
- Adenine [extracellular space] <=> Adenine [periplasm]. Adenine transport via diffusion (extracellular to periplasm), encoded by ETEC_0264 or ETEC_0997 or ETEC_1451 or ETEC_2349.
- 2-Oxoglutarate [extracellular space] <=> 2-Oxoglutarate [periplasm]. Alpha-ketoglutarate transport via diffusion (extracellular to periplasm), encoded by ETEC_0264 or ETEC_0997 or ETEC_1451 or ETEC_2349.
- D-Alanyl-D-alanine [extracellular space] <=> D-Alanyl-D-alanine [periplasm]. D-alanyl-D-alanine (DalaDala) transport via diffusion (extracellular to periplasm), encoded by ETEC_0264 or ETEC_0997 or ETEC_1451 or ETEC_2349.
- L-Alanine [extracellular space] <=> L-Alanine [periplasm]. L-alanine transport via diffusion (extracellular to periplasm), encoded by ETEC_0264 or ETEC_0997 or ETEC_1451 or ETEC_2349.
- Allantoin [extracellular space] <=> Allantoin [periplasm]. Allantoin transport via diffusion (extracellular to periplasm), encoded by ETEC_0264 or ETEC_0997 or ETEC_1451 or ETEC_2349.
- D-Allose [extracellular space] <=> D-Allose [periplasm]. Allose transport via diffusion (extracellular to periplasm), encoded by ETEC_0264 or ETEC_0997 or ETEC_1451 or ETEC_2349.
- Arbutin [extracellular space] => Arbutin [periplasm]. Arbutin transport via diffusion (extracellular to periplasm), encoded by ETEC_2349 or ETEC_1451 or ETEC_0264 or ETEC_0997.
- L-Arabinose [extracellular space] <=> L-Arabinose [periplasm]. L-arabinose transport via diffusion (extracellular to periplasm), encoded by ETEC_0264 or ETEC_0997 or ETEC_1451 or ETEC_2349.
- L-Aspartate [extracellular space] <=> L-Aspartate [periplasm]. L-aspartate transport via diffusion (extracellular to periplasm), encoded by ETEC_0264 or ETEC_0997 or ETEC_1451 or ETEC_2349.
- L-Arginine [extracellular space] <=> L-Arginine [periplasm]. L-arginine transport via diffusion (extracellular to periplasm), encoded by ETEC_0264 or ETEC_0997 or ETEC_1451 or ETEC_2349.
- AMP [extracellular space] <=> AMP [periplasm]. AMP transport via diffusion (extracellular to periplasm), encoded by ETEC_2349 or ETEC_0997 or ETEC_1451 or ETEC_0264.
- N-Acetyl-D-glucosamine(anhydrous)N-Acetylmuramic acid [extracellular space] <=> N-Acetyl-D-glucosamine(anhydrous)N-Acetylmuramic acid [periplasm]. GlcNAc-anhMurNAc transport via diffusion (extracellular to periplasm), encoded by ETEC_0264 or ETEC_0997 or ETEC_1451 or ETEC_2349.
- L-Ascorbate [extracellular space] <=> L-Ascorbate [periplasm]. L-ascorbate transport via diffusion (extracellular to periplasm), encoded by ETEC_0264 or ETEC_0997 or ETEC_1451 or ETEC_2349.
- L-Asparagine [extracellular space] <=> L-Asparagine [periplasm]. L-asparagine transport via diffusion (extracellular to periplasm), encoded by ETEC_0264 or ETEC_0997 or ETEC_1451 or ETEC_2349.
- Arsenite [extracellular space] <=> Arsenite [periplasm]. Arsenite transport via diffusion (extracellular to periplasm), encoded by ETEC_0264 or ETEC_0997 or ETEC_1451 or ETEC_2349.
- Beta-Alanine [extracellular space] <=> Beta-Alanine [periplasm]. Beta-alanine transport via diffusion (extracellular to periplasm), encoded by ETEC_0264 or ETEC_0997 or ETEC_1451 or ETEC_2349.
- Cys Gly [extracellular space] <=> Cys Gly [periplasm]. L-Cysteinylglycine transport via diffusion (extracellular to periplasm), encoded by ETEC_0264 or ETEC_0997 or ETEC_1451 or ETEC_2349.
- Choline [extracellular space] <=> Choline [periplasm]. Choline transport via diffusion (extracellular to periplasm), encoded by ETEC_0264 or ETEC_0997 or ETEC_1451 or ETEC_2349.
- N,N'-diacetylchitobiose [extracellular space] <=> N,N'-diacetylchitobiose [periplasm]. Chitobiose transport via diffusion (extracellular to periplasm), encoded by ETEC_2349 or ETEC_0997 or ETEC_1451 or ETEC_0264.
- D-Carnitine [extracellular space] <=> D-Carnitine [periplasm]. D-carnitine transport via diffusion (extracellular to periplasm), encoded by ETEC_1451 or ETEC_2349 or ETEC_0997 or ETEC_0264.
- Citrate [extracellular space] <=> Citrate [periplasm]. Citrate transport via diffusion (extracellular to periplasm), encoded by ETEC_0264 or ETEC_0997 or ETEC_1451 or ETEC_2349.
- L-Carnitine [extracellular space] <=> L-Carnitine [periplasm]. L-carnitine transport via diffusion (extracellular to periplasm), encoded by ETEC_0264 or ETEC_0997 or ETEC_1451 or ETEC_2349.
- Cytosine [extracellular space] <=> Cytosine [periplasm]. Cytosine transport via diffusion (extracellular to periplasm), encoded by ETEC_0264 or ETEC_0997 or ETEC_1451 or ETEC_2349.
- Copper [extracellular space] <=> Copper [periplasm]. Copper (Cu+2) transport via diffusion (extracellular to periplasm), encoded by ETEC_2349 or ETEC_0264 or ETEC_0997 or ETEC_1451.
- Chloride [extracellular space] <=> Chloride [periplasm]. Chloride (Cl-1) transport via diffusion (extracellular to periplasm), encoded by ETEC_0264 or ETEC_0997 or ETEC_1451 or ETEC_2349.
- Biotin [extracellular space] <=> Biotin [periplasm]. Biotin transport via diffusion (extracellular to periplasm), encoded by ETEC_2349 or ETEC_1451 or ETEC_0264 or ETEC_0997.
- CMP [extracellular space] <=> CMP [periplasm]. CMP transport via diffusion (extracellular to periplasm), encoded by ETEC_0264 or ETEC_0997 or ETEC_1451 or ETEC_2349.
- Cu+ [extracellular space] <=> Cu+ [periplasm]. Copper (Cu+1) transport via diffusion (extracellular to periplasm), encoded by ETEC_0264 or ETEC_0997 or ETEC_1451 or ETEC_2349.
- Hydrogen cyanide [extracellular space] <=> Hydrogen cyanide [periplasm]. Cyanide transport via diffusion (extracellular to periplasm), encoded by ETEC_0264 or ETEC_0997 or ETEC_1451 or ETEC_2349.
- Chloramphenicol [extracellular space] <=> Chloramphenicol [periplasm]. Chloramphenicol transport via diffusion (extracellular to periplasm), encoded by ETEC_1451 or ETEC_2349 or ETEC_0997 or ETEC_0264.
- CO2 [extracellular space] <=> CO2 [periplasm]. CO2 transport via diffusion (extracellular to periplasm), encoded by ETEC_0264 or ETEC_0997 or ETEC_1451 or ETEC_2349.
- Cyanate [extracellular space] <=> Cyanate [periplasm]. Cyanate transport via diffusion (extracellular to periplasm), encoded by ETEC_0264 or ETEC_0997 or ETEC_1451 or ETEC_2349.
- Co2+ [extracellular space] <=> Co2+ [periplasm]. Cobalt (Co+2) transport via diffusion (extracellular to periplasm), encoded by ETEC_0264 or ETEC_0997 or ETEC_1451 or ETEC_2349.
- D-Cysteine [extracellular space] <=> D-Cysteine [periplasm]. D-cysteine transport via diffusion (extracellular to periplasm), encoded by ETEC_0264 or ETEC_0997 or ETEC_1451 or ETEC_2349.
- Butanesulfonate [extracellular space] <=> Butanesulfonate [periplasm]. Butanesulfonate transport via diffusion (extracellular to periplasm), encoded by ETEC_0264 or ETEC_0997 or ETEC_1451 or ETEC_2349.
- L-Cysteine [extracellular space] <=> L-Cysteine [periplasm]. L-cysteine transport via diffusion (extracellular to periplasm), encoded by ETEC_0264 or ETEC_0997 or ETEC_1451 or ETEC_2349.
- 2-Dehydro-3-deoxy-D-gluconate [extracellular space] <=> 2-Dehydro-3-deoxy-D-gluconate [periplasm]. 2-dehydro-3-deoxy-D-gluconate transport via diffusion (extracellular to periplasm), encoded by ETEC_0997 or ETEC_1451 or ETEC_2349 or ETEC_0264.
- DGMP [extracellular space] <=> DGMP [periplasm]. DGMP transport via diffusion (extracellular to periplasm), encoded by ETEC_0264 or ETEC_0997 or ETEC_1451 or ETEC_2349.
- Deoxyguanosine [extracellular space] <=> Deoxyguanosine [periplasm]. Deoxyguanosine transport via diffusion (extracellular to periplasm), encoded by ETEC_0264 or ETEC_0997 or ETEC_1451 or ETEC_2349.
- Dihydroxyacetone [extracellular space] <=> Dihydroxyacetone [periplasm]. Dihydroxyacetone transport via diffusion (extracellular to periplasm), encoded by ETEC_0264 or ETEC_0997 or ETEC_1451 or ETEC_2349.
- Butyrate (n-C4:0) [extracellular space] <=> Butyrate (n-C4:0) [periplasm]. Butyrate transport via diffusion (extracellular to periplasm), encoded by ETEC_0264 or ETEC_0997 or ETEC_1451 or ETEC_2349.
- Cytidine [extracellular space] <=> Cytidine [periplasm]. Cytidine transport via diffusion (extracellular to periplasm), encoded by ETEC_0264 or ETEC_0997 or ETEC_1451 or ETEC_2349.
- D-Lactate [extracellular space] <=> D-Lactate [periplasm]. D-lactate transport via diffusion (extracellular to periplasm), encoded by ETEC_0264 or ETEC_0997 or ETEC_1451 or ETEC_2349.
- D-Alanine [extracellular space] <=> D-Alanine [periplasm]. D-Alanine transport via diffusion (extracellular to periplasm), encoded by ETEC_0264 or ETEC_0997 or ETEC_1451 or ETEC_2349.
- DAMP [extracellular space] <=> DAMP [periplasm]. DAMP transport via diffusion (extracellular to periplasm), encoded by ETEC_0264 or ETEC_0997 or ETEC_1451 or ETEC_2349.
- Calcium [extracellular space] <=> Calcium [periplasm]. Calcium (Ca+2) transport via diffusion (extracellular to periplasm) (EC 3.6.3.8), encoded by ETEC_0264 or ETEC_0997 or ETEC_1451 or ETEC_2349.
- 1,5-Diaminopentane [extracellular space] <=> 1,5-Diaminopentane [periplasm]. 1,5-Diaminopentane transport via diffusion (extracellular to periplasm), encoded by ETEC_0264 or ETEC_0997 or ETEC_1451 or ETEC_2349.
- DIMP C10H12N4O7P [extracellular space] <=> DIMP C10H12N4O7P [periplasm]. DIMP transport via diffusion (extracellular to periplasm), encoded by ETEC_0264 or ETEC_0997 or ETEC_1451 or ETEC_2349.
- Deoxyinosine [extracellular space] <=> Deoxyinosine [periplasm]. Deoxyinosine transport via diffusion (extracellular to periplasm), encoded by ETEC_0264 or ETEC_0997 or ETEC_1451 or ETEC_2349.
- Decanoate (n-C10:0) [extracellular space] <=> Decanoate (n-C10:0) [periplasm]. Decanoate transport via diffusion (extracellular to periplasm), encoded by ETEC_0264 or ETEC_0997 or ETEC_1451 or ETEC_2349.
- DCMP [extracellular space] <=> DCMP [periplasm]. DCMP transport via diffusion (extracellular to periplasm), encoded by ETEC_0264 or ETEC_0997 or ETEC_1451 or ETEC_2349.
- Dimethyl sulfoxide [extracellular space] <=> Dimethyl sulfoxide [periplasm]. Dimethyl sulfoxide transport via diffusion (extracellular to periplasm), encoded by ETEC_0264 or ETEC_0997 or ETEC_1451 or ETEC_2349.
- Dimethyl sulfide [extracellular space] <=> Dimethyl sulfide [periplasm]. Dimethyl sulfide transport via diffusion (extracellular to periplasm), encoded by ETEC_0264 or ETEC_0997 or ETEC_1451 or ETEC_2349.
- Dopamine [extracellular space] <=> Dopamine [periplasm]. Dopamine transport via diffusion (extracellular to periplasm), encoded by ETEC_0264 or ETEC_0997 or ETEC_1451 or ETEC_2349.
- Doxorubicin [extracellular space] <=> Doxorubicin [periplasm]. Doxorubicin transport via diffusion (extracellular to periplasm), encoded by ETEC_1451 or ETEC_2349 or ETEC_0997 or ETEC_0264.
- D-Serine [extracellular space] <=> D-Serine [periplasm]. D-serine transport via diffusion (extracellular to periplasm), encoded by ETEC_0264 or ETEC_0997 or ETEC_1451 or ETEC_2349.
- DTMP [extracellular space] <=> DTMP [periplasm]. DTMP transport via diffusion (extracellular to periplasm), encoded by ETEC_0264 or ETEC_0997 or ETEC_1451 or ETEC_2349.
- DUMP [extracellular space] <=> DUMP [periplasm]. DUMP transport via diffusion (extracellular to periplasm), encoded by ETEC_0264 or ETEC_0997 or ETEC_1451 or ETEC_2349.
- Ethanolamine [extracellular space] <=> Ethanolamine [periplasm]. Ethanolamine transport via diffusion (extracellular), encoded by ETEC_0264 or ETEC_0997 or ETEC_1451 or ETEC_2349.
- Ethanesulfonate [extracellular space] <=> Ethanesulfonate [periplasm]. Ethanesulfonate transport via diffusion (extracellular to periplasm), encoded by ETEC_0264 or ETEC_0997 or ETEC_1451 or ETEC_2349.
- Ethanol [extracellular space] <=> Ethanol [periplasm]. Ethanol transport via diffusion (extracellular to periplasm), encoded by ETEC_0264 or ETEC_0997 or ETEC_1451 or ETEC_2349.
- D-Fructose 6-phosphate [extracellular space] <=> D-Fructose 6-phosphate [periplasm]. Fructose 6-phosphate transport via diffusion (extracellular to periplasm), encoded by ETEC_0264 or ETEC_0997 or ETEC_1451 or ETEC_2349.
- Cadmium [extracellular space] <=> Cadmium [periplasm]. Cadmium (Cd+2) transport via diffusion (extracellular to periplasm), encoded by ETEC_0264 or ETEC_0997 or ETEC_1451 or ETEC_2349.
- Formaldehyde [extracellular space] <=> Formaldehyde [periplasm]. Formaldehyde transport via diffusion (extracellular to periplasm), encoded by ETEC_0264 or ETEC_0997 or ETEC_1451 or ETEC_2349.
- D-Glucose 1-phosphate [extracellular space] <=> D-Glucose 1-phosphate [periplasm]. D-glucose 1-phosphate transport via diffusion, encoded by ETEC_0264 or ETEC_0997 or ETEC_1451 or ETEC_2349.
- Fe2+ [extracellular space] <=> Fe2+ [periplasm]. Iron (II) transport via diffusion (extracellular to periplasm), encoded by ETEC_0264 or ETEC_0997 or ETEC_1451 or ETEC_2349.
- Sn-Glycero-3-phosphocholine [extracellular space] <=> Sn-Glycero-3-phosphocholine [periplasm]. Glycero-3-phosphocholine transport via diffusion (extracellular to periplasm), encoded by ETEC_0264 or ETEC_0997 or ETEC_1451 or ETEC_2349.
- Sn-Glycero-3-phosphoethanolamine [extracellular space] <=> Sn-Glycero-3-phosphoethanolamine [periplasm]. Glycero-3-phosphoethanolamine transport via diffusion (extracellular to periplasm), encoded by ETEC_0997 or ETEC_1451 or ETEC_2349 or ETEC_0264.
- Glycerophosphoglycerol [extracellular space] <=> Glycerophosphoglycerol [periplasm]. Glycerophoglycerol transport via diffusion (extracellular to periplasm), encoded by ETEC_0264 or ETEC_0997 or ETEC_1451 or ETEC_2349.
- Sn-Glycero-3-phospho-1-inositol [extracellular space] <=> Sn-Glycero-3-phospho-1-inositol [periplasm]. Glycero-3-phospho-1-inositol transport via diffusion (extracellular to periplasm), encoded by ETEC_0264 or ETEC_0997 or ETEC_1451 or ETEC_2349.
- Iron (Fe3+) [extracellular space] <=> Iron (Fe3+) [periplasm]. Iron (III) transport via diffusion (extracellular to periplasm), encoded by ETEC_0264 or ETEC_0997 or ETEC_1451 or ETEC_2349.
- Glycerophosphoserine [extracellular space] <=> Glycerophosphoserine [periplasm]. Glycerophosphserine transport via diffusion (extracellular to periplasm), encoded by ETEC_0264 or ETEC_0997 or ETEC_1451 or ETEC_2349.
- D-Glucose 6-phosphate [extracellular space] <=> D-Glucose 6-phosphate [periplasm]. Glucose 6-phosphate transport via diffusion (extracellular to periplasm), encoded by ETEC_0264 or ETEC_0997 or ETEC_1451 or ETEC_2349.
- Alpha-D-Galactose 1-phosphate [extracellular space] <=> Alpha-D-Galactose 1-phosphate [periplasm]. D-galactose 1-phosphate transport via diffusion (extracellular to periplasm), encoded by ETEC_0264 or ETEC_0997 or ETEC_1451 or ETEC_2349.
- Beta D-Galactose [extracellular space] <=> Beta D-Galactose [periplasm]. Beta D-galactose transport via diffusion (extracellular to periplasm), encoded by ETEC_0264 or ETEC_0997 or ETEC_1451 or ETEC_2349.
- Galactitol [extracellular space] <=> Galactitol [periplasm]. Galactitol transport via diffusion (extracellular to periplasm), encoded by ETEC_0264 or ETEC_0997 or ETEC_1451 or ETEC_2349.
- D-Galacturonate [extracellular space] <=> D-Galacturonate [periplasm]. D-galacturonate transport via diffusion (extracellular to periplasm), encoded by ETEC_0264 or ETEC_0997 or ETEC_1451 or ETEC_2349.
- L-Galactonate [extracellular space] <=> L-Galactonate [periplasm]. L-galactonate transport via diffusion (extracellular to periplasm), encoded by ETEC_2349 or ETEC_1451 or ETEC_0997 or ETEC_0264.
- D-Galactonate [extracellular space] <=> D-Galactonate [periplasm]. D-galactonate transport via diffusion (extracellular to periplasm), encoded by ETEC_0264 or ETEC_0997 or ETEC_1451 or ETEC_2349.
- D-Galactose [extracellular space] <=> D-Galactose [periplasm]. D-galactose transport via diffusion (extracellular to periplasm), encoded by ETEC_0264 or ETEC_0997 or ETEC_1451 or ETEC_2349.
- D-Glucosamine 6-phosphate [extracellular space] <=> D-Glucosamine 6-phosphate [periplasm]. D-glucosamine 6-phosphate transport via diffusion (extracellular to periplasm), encoded by ETEC_0264 or ETEC_0997 or ETEC_1451 or ETEC_2349.
- D-Glucosamine [extracellular space] <=> D-Glucosamine [periplasm]. D-glucosamine transport via diffusion (extracellular to periplasm), encoded by ETEC_0264 or ETEC_0997 or ETEC_1451 or ETEC_2349.
- D-Galactarate [extracellular space] <=> D-Galactarate [periplasm]. D-galactarte transport via diffusion (extracellular to periplasm), encoded by ETEC_0264 or ETEC_0997 or ETEC_1451 or ETEC_2349.
- Gamma-butyrobetaine [extracellular space] <=> Gamma-butyrobetaine [periplasm]. Gamma-butyrobetaine transport via diffusion (extracellular to periplasm), encoded by ETEC_0264 or ETEC_0997 or ETEC_1451 or ETEC_2349.
- L-Glutamine [extracellular space] <=> L-Glutamine [periplasm]. L-glutamine transport via diffusion (extracellular to periplasm), encoded by ETEC_0264 or ETEC_0997 or ETEC_1451 or ETEC_2349.
- GDP [extracellular space] <=> GDP [periplasm]. GDP transport via diffusion (extracellular to periplasm), encoded by ETEC_1451 or ETEC_2349 or ETEC_0997 or ETEC_0264.
- D-Gluconate [extracellular space] <=> D-Gluconate [periplasm]. D-gluconate transport via diffusion (extracellular to periplasm), encoded by ETEC_0264 or ETEC_0997 or ETEC_1451 or ETEC_2349.
- L-Glutamate [extracellular space] <=> L-Glutamate [periplasm]. L-glutamate transport via diffusion (extracellular to periplasm), encoded by ETEC_0264 or ETEC_0997 or ETEC_1451 or ETEC_2349.
- D-Glyceraldehyde [extracellular space] <=> D-Glyceraldehyde [periplasm]. Glyceraldehyde transport via diffusion (extracellular to periplasm), encoded by ETEC_0264 or ETEC_0997 or ETEC_1451 or ETEC_2349.
- D-Glucarate [extracellular space] <=> D-Glucarate [periplasm]. D-glucarate transport via diffusion (extracellular to periplasm), encoded by ETEC_0264 or ETEC_0997 or ETEC_1451 or ETEC_2349.
- Glycine betaine [extracellular space] <=> Glycine betaine [periplasm]. Glycine betaine transport via diffusion (extracellular to periplasm), encoded by ETEC_0264 or ETEC_0997 or ETEC_1451 or ETEC_2349.
- Glycerol 2-phosphate [extracellular space] <=> Glycerol 2-phosphate [periplasm]. Glycerol-2-phosphate transport via diffusion (extracellular to periplasm), encoded by ETEC_2349 or ETEC_0264 or ETEC_0997 or ETEC_1451.
- D-Glucuronate 1-phosphate [extracellular space] <=> D-Glucuronate 1-phosphate [periplasm]. D-glucuronate 1-phosphate transport via diffusion (extracellular to periplasm), encoded by ETEC_0264 or ETEC_0997 or ETEC_1451 or ETEC_2349.
- D-Glucuronate [extracellular space] <=> D-Glucuronate [periplasm]. D-glucuronat transport via diffusion (extracellular to periplasm), encoded by ETEC_0264 or ETEC_0997 or ETEC_1451 or ETEC_2349.
- D-Glucose [extracellular space] <=> D-Glucose [periplasm]. Glucose transport via diffusion (extracellular to periplasm), encoded by ETEC_0264 or ETEC_0997 or ETEC_1451 or ETEC_2349.
- Glycerol 3-phosphate [extracellular space] <=> Glycerol 3-phosphate [periplasm]. Glycerol-3-phosphate transport via diffusion (extracellular to periplasm), encoded by ETEC_0264 or ETEC_0997 or ETEC_1451 or ETEC_2349.
- (R)-Glycerate [extracellular space] <=> (R)-Glycerate [periplasm]. D-glycerate transport via diffusion (extracellular to periplasm), encoded by ETEC_0264 or ETEC_0997 or ETEC_1451 or ETEC_2349.
- Glycine [extracellular space] <=> Glycine [periplasm]. Glycine transport via diffusion (extracellular to periplasm), encoded by ETEC_0264 or ETEC_0997 or ETEC_1451 or ETEC_2349.
- Glycolate [extracellular space] <=> Glycolate [periplasm]. Glycolate transport via diffusion (extracellular to periplasm), encoded by ETEC_0264 or ETEC_0997 or ETEC_1451 or ETEC_2349.
- Glycerol [extracellular space] <=> Glycerol [periplasm]. Glycerol transport via diffusion (extracellular to periplasm), encoded by ETEC_0264 or ETEC_0997 or ETEC_1451 or ETEC_2349.
- GMP [extracellular space] <=> GMP [periplasm]. GMP transport via diffusion (extracellular to periplasm), encoded by ETEC_1451 or ETEC_2349 or ETEC_0264 or ETEC_0997.
- Formate [extracellular space] <=> Formate [periplasm]. Formate transport via diffusion (extracellular to periplasm), encoded by ETEC_0264 or ETEC_0997 or ETEC_1451 or ETEC_2349.

Subsystem: Transport, Outer Membrane Porin